CUL7-OBSL1-CCDC8 pathway and its predicted role in cell growth
Identifying biological pathways that underlie primordial short stature using network analysis. Dan Hanson, et al. J Mol Endocrinol. 2014 Jun;52(3):333-344. PMC4045235, F3

The CUL7-OBSL1-CCDC8 pathway and its predicted role in cell growth. OBSL1 interacts with both CUL7 and CCDC8 (solid connections shows protein–protein interactions) all three associate with the mRNA splicing machinery with particularly high abundance of HNRNPs in the 3-M interactome. Alternative splicing of the Insulin receptor (INSR) is modulated by CUL7, OBSL1 and CCDC8, IRS-1 is also a target of the CUL7 E3 ubiqutin ligase and this impacts on downstream signalling upon growth factor stimulation leading to dysfunction in MAPK and AKT activation. This subsequently results in a reduction of cell proliferation in cells derived from 3-M syndrome patients.

Candidate Homo sapiens genes, from OCR of the figure and alias matching: IRS1, INSR, CCDC8, OBSL1, CUL7
